A drug

Properties
Component: Liquefied phenol, Zinc oxide, Powdered tragacanth, Carmellose sodium, Glycerin

Efficacy
Anti-inflammatory, Antipruritic

Name of this drug: Phenol and zinc oxide liniment (JP19)
KEGG drug D04802

Classification
Therapeutic category of drugs in Japan > 2  Agents affecting individual organs > 26  Epidermides > 264  Analgesics, anti-itchings, astringents, anti-inflammatory agents > 2649  Others
Classification of Japanese OTC drugs > Agents for integumentary system > 57 Analgesic, antipruritic, astringent, and anti-inflammatory remedies (incl. gel patches)
Risk category of Japanese OTC drugs > Second-class OTC drugs > Inorganic and organic chemicals > Phenol and zinc oxide liniment
Drugs listed in the Japanese Pharmacopoeia > Chemicals

Comment
Therapeutic category: 2649
Product: D04802<JP>

Cross-references
PubChem: 17398171
